Choline
organism not stated, Comparative Toxicogenomics Database, MeSH D002794

Interactions in context:
- AGT protein results in increased secretion of Choline (PMID 1903932)
- Calcium deficiency inhibits the reaction [AGT protein results in increased secretion of Choline] (PMID 1903932)
- oxophenylarsine inhibits the reaction [AGT protein results in increased secretion of Choline] (PMID 1903932)
- GPCPD1 protein results in increased abundance of Choline (PMID 25482527)
- [GPCPD1 protein results in increased metabolism of Glycerylphosphorylcholine] which results in increased abundance of Choline (PMID 25482527)

Effects on cell and tissue processes:
- Butylated Hydroxytoluene inhibits the reaction [[Fatty Acids, Unsaturated co-treated with Choline deficiency] results in increased membrane lipid catabolic process] (PMID 3554467)
- Butylated Hydroxytoluene inhibits the reaction [[Methapyrilene co-treated with Choline deficiency] results in increased membrane lipid catabolic process] (PMID 3554467)
- Choline deficiency results in increased membrane lipid catabolic process (PMID 3554467)
- Diethylhexyl Phthalate inhibits the reaction [[Fatty Acids, Unsaturated co-treated with Choline deficiency] results in increased membrane lipid catabolic process] (PMID 3554467)
- Diethylhexyl Phthalate inhibits the reaction [[Methapyrilene co-treated with Choline deficiency] results in increased membrane lipid catabolic process] (PMID 3554467)
- [Fatty Acids, Unsaturated co-treated with Choline deficiency] results in increased membrane lipid catabolic process (PMID 3554467)
- [Methapyrilene co-treated with Choline deficiency] results in increased membrane lipid catabolic process (PMID 3554467)
- Phenobarbital inhibits the reaction [Choline deficiency results in increased membrane lipid catabolic process] (PMID 3554467)
- pirinixil inhibits the reaction [[Fatty Acids, Unsaturated co-treated with Choline deficiency] results in increased membrane lipid catabolic process] (PMID 3554467)
- pirinixil inhibits the reaction [[Methapyrilene co-treated with Choline deficiency] results in increased membrane lipid catabolic process] (PMID 3554467)
